Caption: Therapeutic approaches to ameliorate OA by targeting and inhibiting the Notch signaling pathway. GSI, specific neutralizing antibodies, small interfering RNA (siRNA), microRNA, and natural plant active ingredients regulate OA pathogenesis via the Notch signaling pathway. (Created in https://BioRender.com)
Paper: The Notch signaling pathway in regulating bone and cartilage homeostasis: novel insights into the pathogenesis and therapeutics of osteoarthritis. Haixia Wang, et al. Cell Commun Signal. 2026;24(NA). PMC12822221, F5
Pathway figure: Therapeutic approaches to ameliorate OA by targeting and inhibiting the Notch signaling pathway
